Reaction: 5-(Dimethylamino)naphthalene-1-sulfonyl-Pro-Leu-Ala (MNXM166524) + Leu-Trp-Ala-Arg (MNXM168221) = 5-(Dimethylamino)naphthalene-1-sulfonyl-Pro-Leu-Ala-Leu-Trp-Ala-Arg (MNXM166525) + H2O (WATER)
Not balanced or not checked.
Compounds:
- 5-(Dimethylamino)naphthalene-1-sulfonyl-Pro-Leu-Ala (MNXM166524; sabiorkM:28578)
- Leu-Trp-Ala-Arg (MNXM168221; sabiorkM:28577), C26H40N8O5, charge 0, SMILES CC(C)CC(N)C(O)=NC(CC1=CNC2=CC=CC=C12)C(O)=NC(C)C(O)=NC(CCCNC(=N)N)C(=O)O
- 5-(Dimethylamino)naphthalene-1-sulfonyl-Pro-Leu-Ala-Leu-Trp-Ala-Arg (MNXM166525; sabiorkM:28579)
- H2O (WATER; mnx:WATER), H2O, charge 0, SMILES [H]O[H]

The same reaction in each source database:
- SABIO-RK: H2O + 5-(Dimethylamino)naphthalene-1-sulfonyl-Pro-Leu-Ala-Leu-Trp-Ala-Arg = Leu-Trp-Ala-Arg + 5-(Dimethylamino)naphthalene-1-sulfonyl-Pro-Leu-Ala

Names: matrilysin
EC numbers: 3.4.24.23 (matrilysin)
Source identifiers: SABIO-RK 13234
MetaNetX MNXR131869
